RYBP (Homo sapiens): relations recorded in Comparative Toxicogenomics Database

RYBP is affected by 4-(ethoxymethylene)-2-phenyloxazol-5-one [PMID 23999411]; CD437 [PMID 12958071]; Copper [PMID 20971185, 24690739]; FR900359 [PMID 37730182]; Lactic Acid [PMID 30851411]; N(alpha)-methyl-L-tryptophan [PMID 31054353]; Resveratrol [PMID 23557933]; Salinomycin [PMID 19682730]; Selenium [PMID 19244175]; Silver [PMID 26014281]; Vitamin E [PMID 19244175]; Zinc deficiency [PMID 18593933]; acrylamide [PMID 32763439]; bisphenol A [PMID 31601247]; cadmium atom [PMID 21120746]; caffeine [PMID 35688186]; chloropicrin [PMID 26352163]; cisplatin [PMID 27392435]; cocaine [PMID 18000554]; copper(II) chloride [PMID 17211630]; copper(II) oxide [PMID 22077320]; copper(II) sulfate [PMID 19549813]; cyclosporin A [PMID 20106945]; disulfiram [PMID 24690739]; doxorubicin [PMID 29803840].
RYBP is affected by formaldehyde [PMID 23649840]; fulvestrant [PMID 31601247]; hydrogen peroxide [PMID 20044591, 21179406]; leflunomide [PMID 28988120]; methylisothiazolinone [PMID 31629900]; methylmercury chloride [PMID 28001369]; paracetamol [PMID 21420995, 29067470, 33387578]; phenobarbital [PMID 19159669]; piroxicam [PMID 21858171]; sunitinib [PMID 31533062]; tert-butyl hydroperoxide [PMID 27509014]; trichostatin A [PMID 28542535]; urethane [PMID 28818685]; valproic acid [PMID 21427059, 23179753, 24935251, 29154799].